Regulog: UxuR - Enterobacteriales
Species: Enterobacteriales
Database: RegPrecise 3
Biological process: Glucuronate utilization
Effector: Glucuronate
Regulator family: GntR/Others
Regulator type: Transcription factor
Regulation mode: repressor
Genomes: Salmonella typhimurium LT2 (9 genes); Yersinia pestis KIM (6 genes); Erwinia carotovora subsp. atroseptica SCRI1043 (5 genes); Photorhabdus luminescens subsp. laumondii TTO1 (9 genes); Edwardsiella tarda EIB202 (8 genes); Escherichia coli str. K-12 substr. MG1655 (12 genes)
Most common sites: TAAGTGGTATAACAAATC, AAATTGGTTGACCAATCA, GATTTGGTTAGCCAATTT, AAATTGGCTAACCAAATC, TGATTGGTCAACCAATTT, ATATTGGTAAACCAATAT

Regulated gene orthologs, most conserved first:
- uxuA (Mannonate dehydratase (EC 4.2.1.8)): 5 of 6 genomes (STM3135, y2902, ECA1093, plu0170, b4322)
- uxuB (D-mannonate oxidoreductase (EC 1.1.1.57)): 4 of 6 genomes (STM3136, y2903, plu0175, b4323)
- uxuR (D-glucuronate repressor, GntR family): 4 of 6 genomes (STM4507, plu0171, ETAE_1037, b4324)
- exuR (exu regulon transcriptional regulator): 4 of 6 genomes (y3602, ECA0643, ETAE_0434, b3094)
- gntP (Fructuronate transporter GntP): 3 of 6 genomes (y3426, ETAE_1036, b4321)
- uxaC2 (Uronate isomerase (EC 5.3.1.12)): 2 of 6 genomes (STM3137, plu0176)
- exuT2 (D-glucuronate transporter): 2 of 6 genomes (STM3134, ETAE_1915)
- yjjN (L-galactonate oxidoreductase): 2 of 6 genomes (STM3082, b4358)
- lfaT (Putative MFS superfamily hexuronate transporter): 2 of 6 genomes (y3232, ECA1967)
- lfaR (periplasmic binding protein/LacI transcriptional regulator): 2 of 6 genomes (y3231, ECA1966)
- STM3083 (putative dehydrogenase): 1 of 6 genomes (STM3083)
- lfaA (Alpha-glucosidase (EC 3.2.1.20)): 1 of 6 genomes (ECA1968)
- uxuP (Predicted glucuronate TRAP-type transporter, periplasmic component): 1 of 6 genomes (plu0172)
- uxuQ (Predicted glucuronate TRAP-type transporter, small permease component): 1 of 6 genomes (plu0173)
- uxuM (Predicted glucuronate TRAP-type transporter, laerge permease component): 1 of 6 genomes (plu0174)
- kdgK2 (2-dehydro-3-deoxygluconate kinase (EC 2.7.1.45)): 1 of 6 genomes (plu0177)
- eda2 (2-dehydro-3-deoxyphosphogluconate aldolase (EC 4.1.2.14)): 1 of 6 genomes (plu0178)
- exuT (Hexuronate transporter): 1 of 6 genomes (ETAE_0435)
- uxaC (Uronate isomerase (EC 5.3.1.12)): 1 of 6 genomes (ETAE_0436)
- uxaB (Altronate oxidoreductase (EC 1.1.1.58)): 1 of 6 genomes (ETAE_0437)
- uxaA (Altronate hydrolase (EC 4.2.1.7)): 1 of 6 genomes (ETAE_0438)
- uidA (beta-D-glucuronidase): 1 of 6 genomes (b1617)
- uidB (glucuronide transporter): 1 of 6 genomes (b1616)
- uidC (hexuronide outer membrane porin): 1 of 6 genomes (b1615)
- uidR (hexuronide repressor, TetR family): 1 of 6 genomes (b1618)
- yjjM (L-galactonate transcriptional regulator, GntR family): 1 of 6 genomes (b4357)
- yeiQ (paralog of D-mannonate oxidoreductase): 1 of 6 genomes (b2172)
